Relations of Homo sapiens TAL2 in Comparative Toxicogenomics Database, through Pathway Commons
This database curates links between chemicals and genes. Its gene-to-gene pairs are inferred by rule, often only because both genes are linked to the same chemical, so the cited papers may not show a direct effect.

TAL2 has its expression controlled by NOG [PMID 27188386].
TAL2 is affected by Arsenic [PMID 25304211]; CGP 52608 [PMID 28238834]; S-(1,2-dichlorovinyl)-L-cysteine [PMID 35811015]; bis(2-ethylhexyl) phthalate [PMID 31163220]; dorsomorphin [PMID 27188386]; lipopolysaccharide [PMID 35811015]; methylmercury chloride [PMID 28001369]; trichostatin A [PMID 24935251]; valproic acid [PMID 24896083, 26272509, 27188386, 28001369].
TAL2 is in a complex with RORA.